Organism: Mus musculus
Specific function: Subunit of the V1 complex of vacuolar(H+)-ATPase (V-ATPase), a multisubunit enzyme composed of a peripheral complex (V1) that hydrolyzes ATP and a membrane integral complex (V0) that translocates protons (By similarity). V-ATPase is responsible for acidifying and maintaining the pH of intracellular compartments and in some cell types, is targeted to the plasma membrane, where it is responsible for acidifying the extracellular environment (By similarity). In aerobic conditions, involved in intracellular iron homeostasis, thus triggering the activity of Fe(2+) prolyl hydroxylase (PHD) enzymes, and leading to HIF1A hydroxylation and subsequent proteasomal degradation (By similarity).
Domains: V-ATPase_G (PF03179)

Associated metabolites
Prolyl

Pathways
Collecting duct acid secretion (map04966); Human papillomavirus infection (map05165); mTOR signaling pathway (map04150); Oxidative phosphorylation (map00190); Phagosome (map04145); Rheumatoid arthritis (map05323); Synaptic vesicle cycle (map04721)

Gene Ontology
Biological process: cellular response to increased oxygen levels; cellular iron ion homeostasis
Cellular component: vacuolar proton-transporting V-type ATPase complex; cytosol; lysosomal membrane; plasma membrane
Molecular function: proton-transporting ATPase activity, rotational mechanism; ATPase activity; ATPase binding

References
PMID 15489334, PMID 16141072, PMID 21183079, PMID 12527205, PMID 29993276

Protein: V-type proton ATPase subunit G 1 (gene ATP6V1G1, UniProt Q9CR51, HMDBP14075); also called V-ATPase subunit G 1, V-ATPase 13 kDa subunit 1, Vacuolar proton pump subunit G 1